1-octadecanol (cpd24933) in ModelSEED biochemistry

formula C18H38O, charge 0, mass 270.0; SMILES CCCCCCCCCCCCCCCCCCO; InChIKey GLDOVTGHNKAZLK-UHFFFAOYSA-N

Synonyms: 1-hydroxyoctadecane; Stearylalkohol; n-1-octadecanol; n-octadecanol; n-octadecyl alcohol; octadecan-1-ol; octadecanol; stearic alcohol

MetaCyc CPD-7873; ChEBI 32154

Formed in:
- C18-n-Alkane <=> 1-octadecanol (rxn37835)
- 2 NADPH + 2 H+ + strcoa <=> 2 NADP + CoA + 1-octadecanol (rxn42526)
Consumed in:
- NADP + 1-octadecanol <=> NADPH + 3 H+ + 9-octadecenal (rxn35920, EC 1.1.1.71)
- NAD + 1-octadecanol <=> NADH + 3 H+ + 9-octadecenal (rxn35921, EC 1.1.1.71)
- Oleoyl-CoA + 1-octadecanol <=> CoA + 1-O-octadecyl (9Z)-octadecenoate (rxn50782)
- Palmitoylglycerone phosphate + 1-octadecanol <=> H+ + Palmitate + 1-O-octadecylglycerone 3-phosphate (rxn51230)
- Palmitoyl-CoA + 1-octadecanol <=> CoA + octadecanyl hexadecanoate (rxn51858)
- NADP + 1-octadecanol <=> NADPH + H+ + Octadecanal (rxn54665)